Caption: Proposed model on lipid metabolism in Arabidopsis atacbp6 developing seeds. Proposed changes in the lipid metabolic network are displayed. PC‐derived DAG production (yellow box) and the Kennedy pathway (green box) represent two routes for DAG biosynthesis (Bates, ). In atacbp6, LPCAT1 and PLA2α were upregulated (Figure ), boosting reversible LPCAT activity (purple arrow) with decrease in PC (blue arrowhead) and increase in LPC (red arrowhead) (Figure ). Given that 18:2 (open red arrow) increased at the cost of 20:1 (open green arrow), leading to reduction of C58‐TAGs (open blue arrow), and one possibility might be that the increased reverse LPCAT1 activity and/or PLA2α activity had higher preference to 18:2 on PC, thus leading to more 18:2 for TAG synthesis. G3P, glycerol‐3‐phosphate; LPC, lysophosphatidylcholine; LPCAT, lysophosphatidylcholine acyltransferase; DAG, diacylglycerol; PC, phosphatidylcholine; PLA, phospholipase A; and TAG, triacylglycerol
Paper: Arabidopsis cytosolic acyl‐CoA‐binding proteins function in determining seed oil composition. Ze‐Hua Guo, et al. Plant Direct. 2019 Dec;3(12):e00182. PMC6892995, F9
Pathway figure: Proposed model on lipid metabolism in Arabidopsis atacbp6 developing seeds
